# LEPR (long)-SNX4 complex

Organism: Homo sapiens
Source: CORUM
Cell line: human SNX expressed in COS7 cells
Purification: coimmunoprecipitation
Reference: PMID 9819414

SNX1, SNX1A, SNX2, and SNX4 coimmunoprecipitated with the long form of the leptin receptor, but not with the short and medium isoforms. SNX3 was not found to associate with any of the receptors studied. SNX4 (450 aa) = splice variant/isoform; LEPR B is the long splice variant/isoform of LEPR;

Subunits (2):
- LEPR (leptin receptor): Leptin receptor
- SNX4 (sorting nexin 4): Sorting nexin-4

Synonyms: LEPR-B - SNX4 complex; LEPR (long isoform) - SNX4 complex
Functions: intracellular protein transport; receptor internalization; leptin-mediated signaling pathway; leptin receptor binding
